MNXR154924: Proteolysis of btnccp

Reaction: biocytin + apocarboxylase (no Lys residue) = Holo-[carboxylase] + H2O
Mass and charge balanced.
Compounds:
- biocytin (MNXM2981; chebi:195545), C16H28N4O4S, charge 0, SMILES [NH3+][C@@H](CCCCNC(=O)CCCC[C@@H]1SC[C@@H]2NC(=O)N[C@@H]21)C(=O)[O-]
- apocarboxylase (no Lys residue) (named as in the source reaction)
- Holo-[carboxylase] (MNXM96075; keggC:C06250), C17H27N5O4S*2, charge 0, SMILES [*]NC(=O)[C@H](CCCCNC(=O)CCCC[C@@H]1SCC2NC(=O)NC21)NC([*])=O
- H2O (WATER; mnx:WATER), H2O, charge 0, SMILES [H]O[H]

The same reaction in each source database:
- BiGG BTNCCPP_c (Proteolysis of btnccp): Apocarboxlase (no lys residue) + Biocyt c = H2O H2O + Holo-[carboxylase]
- BiGG BTNCCPP_h (Proteolysis of btnccp, chloroplast): Apocarboxlase (no lys residue) + Biocyt c = Holo-[carboxylase] + H2O H2O
- BiGG BTNCCPP_m (Proteolysis of btnccp, mitochondria): Apocarboxlase (no lys residue) + Biocyt c = H2O H2O + Holo-[carboxylase]
